Automatic matches of the figure's words to Caenorhabditis elegans gene names (unchecked): eat-2, daf-2, daf-16, rab-10, pha-4

Caption: In response to dietary restriction using the eat-2 mutation, TOR and RAB-10 activities fall, which triggers autophagy. Autophagy requires altered gene expression, since its appearance requires the transcription factor PHA-4. Autophagy is necessary but not sufficient for lifespan extension in long-lived daf-2 insulin/IGF-1-receptor mutants; instead, autophagy and the DAF-16/FOXO transcription factor are both required, independently, for lifespan extension. Inhibiting protein synthesis in well-fed animals may activate a distinct longevity pathway, since inhibiting protein synthesis in the context of dietary restriction produces a lifespan extension that requires autophagy gene function, whereas inhibiting protein synthesis in well-fed animals produces a lifespan extension that is independent of autophagy gene function. The sir-2 histone deacetylase is not in this diagram, as we [] and several other groups [–] have found that sir-2 deletion mutations do not prevent dietary restriction from increasing lifespan in C. elegans.
Paper: A Role for Autophagy in the Extension of Lifespan by Dietary Restriction in C. elegans . Malene Hansen, et al. PLoS Genet. 2008 Feb;4(2):e24. PMC2242811, Figure 7
Pathway figure: A Role for Autophagy in the Extension of Lifespan by Dietary Restriction in C. elegans
